Organism: Campylobacter fetus subsp. fetus (strain 82-40)

Sub-pathway: malonyl-CoA from acetyl-CoA
Step 1 of 1: Acetyl-coenzyme A carboxylase carboxyl transferase subunit alpha, gene accA (CFF8240_1364), UniProt A0RQM4, EC 2.1.3.15
  N(6)-carboxybiotinyl-L-lysyl-[protein] + acetyl-CoA = N(6)-biotinyl-L-lysyl-[protein] + malonyl-CoA [RHEA:54728]
  Location: Cytoplasm
  Function: Component of the acetyl coenzyme A carboxylase (ACC) complex. First, biotin carboxylase catalyzes the carboxylation of biotin on its carrier protein (BCCP) and then the CO(2) group is transferred by the carboxyltransferase to acetyl-CoA to form malonyl-CoA.
  Evidence for the pathway: by sequence model

Pathway: malonyl-CoA biosynthesis (lipid metabolism) in Campylobacter fetus subsp. fetus (strain 82-40).
